Text mining of the figure suggests these Homo sapiens genes: CASP6, CASP3, CASP4, CASP7, CASP9, CASP10, CASP2, CASP14, CFLAR, FAS, CASP5, CASP8, FASLG, FADD, CASP1, CASP12

Caption: Schematic representation of the Fas–FasL pathway. Binding of the Fas leads to recruitment and activation by the protein adaptor FADD of procaspase-8 and formation of the death-inducing signalling complex (DISC). Active caspase-8 directly cleaves caspase-3 and initiates the caspase cascade, which ultimately leads to cell death. Soluble Fas and soluble FasL bind to the respective ligands inhibiting activation of the pathway. FLIP inhibits activation of caspase-8 and is thus a major anti-apoptotic protein.
Paper: Fas–Fas Ligand: Checkpoint of T Cell Functions in Multiple Sclerosis. Elisabetta Volpe, et al. Front Immunol. 2016;7:382. PMC5037862, F1
Pathway figure: The Fas–FasL pathway
